Regulation of gap junction coupling through the neuronal connexin Cx35 by nitric oxide and cGMP
Regulation of gap junction coupling through the neuronal connexin Cx35 by nitric oxide and cGMP. Leena S. Patel, et al. Cell Commun Adhes. ;13(1-2):41-54. PMC2189984, F7

A. Schematic summary of the nitric oxide signaling system in HeLa cells. NO acts through two distinct pathways, one depending on the activity of guanylyl cyclase and the other independent of this activity. The pathways converge to uncouple Cx35 gap junctions through a mechanism that requires PKA activity. cGMP can either activate or inhibit different isoforms of phosphodiesterase (PDEs), thereby regulating local cAMP concentration. The cGMP-inhibited PDE3 could account for uncoupling (but see discussion). Activation of PKG by cGMP could result in phosphorylation of small polypeptide inhibitors of protein phosphatases (PPase) such as G-substrate (GS) or DARPP-32, and subsequent inhibition of phosphatase activity. PKG could also activate PKA through an unknown mechanism. It is unclear if PKG phosphorylates Cx35 directly. In the cGMP-independent pathway, NO may activate PKA directly, may inhibit a protein phosphatase activity, or may sensitize Cx35 to the action of PKA.B. Summary of the phosphorylation sites on Cx35 that regulate its coupling. Ser110 in the intracellular loop and Ser276 in the C-terminal domain are key targets of phosphorylation that uncouple the gap junctions. Both PKA and PKG can phosphorylate these sites. Other sites in the outer half of the C-terminus such as Ser289 have weaker effects, but may modulate the effects of phosphorylation on the two major sites.

Possible Homo sapiens genes, matched automatically to the figure's text: PRKG1, GNAL, ADCY1, NT5C2, GNAS, PRKACA, MFAP1, ADCY10, PRKACG, ADCY3, PPA1, PRKAR1A, PRKAR2B, ADCY7, PRKACB, SGCB, ADCY9, ADCY5, ADCY2, ADCY6, ADCY8, ADCY4, PRKAR2A, PRKAR1B
